# IRAK1
Type: protein
Organism: Homo sapiens
Identifier: P51617
Protein name: Interleukin-1 receptor-associated kinase 1

Curated causal relations that act on it:
1. IL1R1 (Interleukin-1 receptor type 1) up-regulates the activity of IRAK1 (indirect).
  Evidence (PMID 14625308; Homo sapiens, HEK-293 cell): Formation of the signaling il-1 receptor complex results in the activation and hyperphosphorylation of irak-1.
2. IL1RL1 (Interleukin-1 receptor-like 1) up-regulates the activity of IRAK1 by binding.
  Evidence (PMID 16286016; Homo sapiens, HEK-293 cell): As shown in Figure 3D, MyD88, IRAK, IRAK4, and TRAF6 are all recruited to ST2 upon IL-33 stimulation.
3. MYD88 (Myeloid differentiation primary response protein MyD88) up-regulates the activity of IRAK1 by binding.
  Evidence (PMID 39619146; Homo sapiens, intestinal epithelial cell): MyD88 recruits and activates IL-1 receptor-associated kinase-1 (IRAK-1), which subsequently leads to the activation of TNF receptor-associated factor 6 (TRAF6).
  Evidence (PMID 10217414; Mus musculus, EL-4 cell): Interleukin-1 (il-1) stimulates the association of the il-1 receptor-associated protein kinase (irak) with the heterodimer of il-iri and il-iracp via the adapter protein myd88. Myd88 binds to both irak (il-1 receptor-associated kinase) and the heterocomplex (the signaling complex) of the two receptor chains and thereby mediates the association of irak with the receptor.
4. IRAK1 (Interleukin-1 receptor-associated kinase 1) up-regulates the activity of IRAK1 by phosphorylation at Thr387 (RTQTVRGtLAYLPEE), Thr209 (LCEISRGtHNFSEEL), Thr66 (CERSGQRtASVLWPW), Ser376 (GSSPSQSsMVARTQT).
  Evidence (PMID 14625308; Homo sapiens): Sequential autophosphorylation steps in the interleukin-1 receptor-associated kinase-1 regulate its availability as an adapter in interleukin-1 signalingthis identifies irak-1 as a novel type of adapter protein, which employs its own kinase activity to introduce negative charges adjacent to the protein interaction domain, which anchors irak-1 at the active receptor complex. Thus, irak-1 regulates its own availability as an adapter molecule by sequential autophosphorylation.
  Evidence (PMID 11960013; in vitro): In vitro the IRAK-1 activation loop is a good substrate for IRAK-4, and that T387 and S376 are the main sites of phosphorylation by both IRAK-1 and IRAK-4.
  Evidence (PMID 14625308; Homo sapiens, HEK-293 cell): Sequential autophosphorylation steps in the interleukin-1 receptor-associated kinase-1 regulate its availability as an adapter in interleukin-1 signalingthis identifies irak-1 as a novel type of adapter protein, which employs its own kinase activity to introduce negative charges adjacent to the protein interaction domain, which anchors irak-1 at the active receptor complex. Thus, irak-1 regulates its own availability as an adapter molecule by sequential autophosphorylation
  Evidence (PMID 12138165; Chlorocebus aethiops, COS-1 cell): T66E mutations interfered with the ability of IRAK to autophosphorylate. Thr-66 mutations abolished the capacity of IRAK to dimerize.
5. IRAK4 (Interleukin-1 receptor-associated kinase 4) up-regulates the activity of IRAK1 by phosphorylation at Thr387 (RTQTVRGtLAYLPEE), Ser376 (GSSPSQSsMVARTQT).
  Evidence (PMID 11960013; in vitro): In vitro the IRAK-1 activation loop is a good substrate for IRAK-4, and that T387 and S376 are the main sites of phosphorylation by both IRAK-1 and IRAK-4.
  Evidence (PMID 11960013; Homo sapiens, HEK-293 cell): In addition, IRAK-4 is able to phosphorylate IRAK-1, and overexpression of dominant-negative IRAK-4 is blocking the IL-1-induced activation and modification of IRAK-1, suggesting a role of IRAK-4 as a central element in the early signal transduction of Toll/IL-1 receptors, upstream of IRAK-1.
  Evidence (PMID 17337443; Mus musculus, macrophage): Analyses of embryonic fibroblasts and macrophages obtained from IRAK-4 KD mice demonstrate lack of cellular responsiveness to stimulation with IL-1beta or a Toll-like receptor 7 (TLR7) agonist. IRAK-4 kinase deficiency prevents the recruitment of IRAK-1 to the IL-1 receptor complex and its subsequent phosphorylation and degradation.
6. PELI1 (E3 ubiquitin-protein ligase pellino homolog 1) increases the expression of IRAK1 by ubiquitination.
  Evidence (PMID 17997719; Homo sapiens): These results were consistent with the observations made in vitro, namely that pellino isoforms are activated by irak1-catalysed phosphorylation and that, once activated, can ubiquitinate irak1 in cells.
7. PELI2 (E3 ubiquitin-protein ligase pellino homolog 2) up-regulates IRAK1 by ubiquitination.
  Evidence (PMID 17997719; Homo sapiens): These studies suggest that pellino isoforms may be the e3 ubiquitin ligases that mediate the il-1-stimulated formation of k63-pub-irak1 in cells, which may contribute to the activation of ikkbeta and the transcription factor nf-kappab, as well as other pathways dependent on irak1/4.
8. PELI3 (E3 ubiquitin-protein ligase pellino homolog 3) up-regulates IRAK1 by ubiquitination.
  Evidence (PMID 17997719; Homo sapiens): These studies suggest that pellino isoforms may be the e3 ubiquitin ligases that mediate the il-1-stimulated formation of k63-pub-irak1 in cells, which may contribute to the activation of ikkbeta and the transcription factor nf-kappab, as well as other pathways dependent on irak1/4.
9. TRAF6 (TNF receptor-associated factor 6) up-regulates the activity of IRAK1 by ubiquitination at Lys134 (AEAWSPRkLPSSAST), Lys180 (SPAPSSTkPGPESSV).
  Evidence (PMID 18347055; Homo sapiens, HEK-293 cell): K63-linked polyubiquitination of proximal signaling proteins is a common mechanism used by diverse innate immune receptors for recruiting IKK and activating NF-_B
10. SOCS1 (Suppressor of cytokine signaling 1) down-regulates IRAK1 by binding.
  Evidence (PMID 12433373; Homo sapiens): Coimmunoprecipitation analyses demonstrated association of socs-1 with irak...This Finding suggests that socs-1 might suppress myd88-dependent signal pathways at least by binding to irak
11. TOLLIP (Toll-interacting protein) down-regulates the activity of IRAK1 by binding.
  Evidence (PMID 10854325; Homo sapiens, HEK-293 cell): Binding of IL-1 to its receptor results in rapid assembly of a membrane-proximal signalling complex that consists of two different receptor chains (IL-1Rs), IL-1RI and IL-1RAcP, the adaptor protein MyD88, the serine/threonine kinase IRAK and a new protein, which we have named Tollip. Here we show that, before IL-1β treatment, Tollip is present in a complex with IRAK, and that recruitment of Tollip–IRAK complexes to the activated receptor complex occurs through association of Tollip with IL-1RAcP. Co-recruited MyD88 then triggers IRAK autophosphorylation, which in turn leads to rapid dissociation of IRAK from Tollip (and IL-1Rs)
12. AKT (protein family: AKT1, AKT2, AKT3) down-regulates the activity of IRAK1 by phosphorylation at Thr100 (LRARDIItAWHPPAP).
  Evidence (PMID 11976320; Homo sapiens, HEK-293 cell): CaMKKc and Akt overexpression increases IRAK1 phosphorylation at Thr100, and point mutation of this site abrogates the inhibitory effect of Akt on IRAK1-mediated NF-kappaB activation.
13. AKT1 (RAC-alpha serine/threonine-protein kinase) down-regulates the activity of IRAK1 by phosphorylation at Thr100 (LRARDIItAWHPPAP).
  Evidence (PMID 11976320; Homo sapiens, HEK-293 cell): CaMKKc and Akt overexpression increases IRAK1 phosphorylation at Thr100, and point mutation of this site abrogates the inhibitory effect of Akt on IRAK1-mediated NF-kappaB activation.
14. hsa-mir-146a-5p (microRNA) represses the expression of IRAK1 by post transcriptional regulation.
  Evidence (PMID 25623956; Homo sapiens, human aortic endothelial cell): MiR-146a has anti-inflammatory action by directly targeting IRAK to inhibit NF-κB signaling, which exerts negative feedback control on the biogenesis of this miR.